Nitric Oxide
Equus caballus, Comparative Toxicogenomics Database, MeSH D009569

Effects on cell and tissue processes:
- [lipopolysaccharide, Escherichia coli O111 B4 results in increased positive regulation of nitric oxide biosynthetic process] which results in increased secretion of Nitric Oxide, in Leukocytes, Mononuclear, Macrophages, Cells, Cultured (PMID 32471037)
